Components of the MAPK pathway are mutated in both HNSCC (at somatic level) and in various RASopathies at germline level
Precision drugging of the MAPK pathway in head and neck cancer. Hoi-Lam Ngan, et al. NPJ Genom Med. 2022;7:20. PMC8927572, F2

These RASopathies display head and neck deformities include the Noonan syndrome, Legius syndrome, cardiofaciocutaneous syndrome, and Costello syndrome.

Candidate Homo sapiens genes, from OCR of the figure and alias matching: NF1, SPRED1, GRB2, DUSP3, DUSP7, DUSP6, DUSP9, DUSP5
Candidate Mus musculus genes, from OCR of the figure and alias matching: Nf1, Spred1, Grb2, ras, Dusp3, Dusp7, Dusp6, Dusp9, Dusp5
